MNXR191917: UDPglucose:gibberellin 2-O-beta-D-glucosyltransferase

Reaction: UDP (MNXM1102128) + gibberellin 2-O-beta-D-glucoside (MNXM1364218) + 2 H(+) (MNXM1) = UDP-alpha-D-glucose (MNXM1364019) + LSM-6641 (MNXM1364190)
Mass and charge balanced.
Compounds:
- UDP (MNXM1102128; chebi:58223), C9H11N2O12P2, charge -3, SMILES O=C1C=CN([C@@H]2O[C@H](COP(=O)([O-])OP(=O)([O-])[O-])[C@@H](O)[C@H]2O)C(=O)N1
- gibberellin 2-O-beta-D-glucoside (MNXM1364218; metacycM:GIBBERELLIN-2-O-BETA-D-GLUCOSIDE), C25H31O11, charge -1, SMILES C=C1C[C@]23C[C@@]1(O)CC[C@H]2[C@@]12C=C[C@H](O[C@@H]4O[C@H](CO)[C@@H](O)[C@H](O)[C@H]4O)[C@](C)(C(=O)O1)[C@H]2[C@@H]3C(=O)[O-]
- H(+) (MNXM1; mnx:PROTON), H, charge 1, SMILES [H+]
- UDP-alpha-D-glucose (MNXM1364019; chebi:58885), C15H22N2O17P2, charge -2, SMILES O=C1C=CN([C@@H]2O[C@H](COP(=O)([O-])OP(=O)([O-])O[C@H]3O[C@H](CO)[C@@H](O)[C@H](O)[C@H]3O)[C@@H](O)[C@H]2O)C(=O)N1
- LSM-6641 (MNXM1364190; chebi:95296), C19H22O6, charge 0, SMILES C=C1C[C@]23C[C@@]1(O)CC[C@H]2[C@@]12C=C[C@H](O)[C@](C)(C(=O)O1)[C@H]2[C@@H]3C(=O)O
EC numbers: 2.4.1.176 (gibberellin beta-D-glucosyltransferase)

The same reaction in each source database:
- KEGG R03680 (UDPglucose:gibberellin 2-O-beta-D-glucosyltransferase): UDP-glucose + Gibberellin A3 <=> UDP + Gibberellin 2-O-beta-D-glucoside
- MetaCyc GIBBERELLIN-BETA-GLUCOSYLTRANSFERASE-RXN: UDP-alpha-D-glucose + gibberellin A3 => gibberellin 2-O-beta-D-glucoside + UDP + H+
- ModelSEED rxn02614 (UDPglucose:gibberellin 2-O-beta-D-glucosyltransferase; R03680; UDP-glucose:gibberellin 2-O-beta-D-glucosyltransferase; gibberellin beta-D-glucosyltransferase; uridine diphosphoglucose-gibberellate 3-O-glucosyltransferase; uridine diphosphoglucose-gibberellate 7-glucosyltransferase): UDP-glucose + Gibberellin = UDP + Gibberellin 2-O-beta-D-glucoside
- ModelSEED rxn19773 (UDP-glucose:gibberellin 2-O-beta-D-glucosyltransferase; GIBBERELLIN-BETA-GLUCOSYLTRANSFERASE-RXN.c; gibberellin beta-D-glucosyltransferase; uridine diphosphoglucose-gibberellate 3-O-glucosyltransferase; uridine diphosphoglucose-gibberellate 7-glucosyltransferase): Gibberellin + UDP-GLUCOSE = UDP + Gibberellin 2-O-beta-D-glucoside
